Glyoxylate and dicarboxylate metabolism: steps and enzymes across species

Class: Carbohydrate metabolism. Curated in 8 organisms.

Members:
- KHG/KDPG aldolase (EC 4.1.3.42, 4.1.2.14), 3 proteins: 2-dehydro-3-deoxy-6-phospho-D-gluconate = D-glyceraldehyde 3-phosphate + pyruvate; (4S)-4-hydroxy-2-oxoglutarate = glyoxylate + pyruvate
- Aconitate hydratase, cytoplasmic (EC 4.2.1.3), 2 proteins: citrate = D-threo-isocitrate
- Aconitate hydratase (EC 4.2.1.3), 1 protein: citrate = D-threo-isocitrate
- Putative aconitate hydratase, cytoplasmic (EC 4.2.1.3), 1 protein: citrate = D-threo-isocitrate
- KHG/KDPG aldolase (EC 4.1.3.42, 4.1.2.14, 4.1.1.112), 1 protein: 2-dehydro-3-deoxy-6-phospho-D-gluconate = D-glyceraldehyde 3-phosphate + pyruvate; (4S)-4-hydroxy-2-oxoglutarate = glyoxylate + pyruvate; oxaloacetate + H(+) = pyruvate + CO2
